One subsystem of iSynCJ816, a genome-scale metabolic model of Synechocystis sp. PCC 6803: 4 reactions.
The model file names no subsystems; reactions are grouped by the subsystem or pathway that their identifiers have in BiGG, VMH, KEGG or MetaCyc, so a group may be only a fragment of its pathway.

Boundary reactions, cytosol, leaves the system: Glycogen C6H10O5; Poly-beta-hydroxybutyrate; Cyanophycin (multi-Larginyl-poli [L--aspartic acid]) polimer (n); N1-(alpha-D-ribosyl)-5,6-dimethylbenzimidazole.

Subsystem: Intracellular source/sink